Regulon: HmgR regulon
Species: Pseudomonas fluorescens Pf-5
Database: RegPrecise 3
Biological process: Tyrosine degradation
Effector: Homogentisate
Regulator family: IclR
Regulator locus tag: PFL_0966
Regulog: HmgR - Pseudomonadaceae
Regulator type: Transcription factor
Regulation mode: repressor
Size: 5 genes in 2 operons
Method: comparative genomics reconstruction; positions are relative to the first gene's start codon

Regulated operons:
Operon hmgR
  Sites: ATCGTAATCCAATTACGCA at -90 (score 6.3); AACGTAATTTGATTGCCCA at -70 (score 5)
  hmgR (PFL_0966): Tyrosine degradation transcriptional regulator, IclR family
Operon hmgA-hmgC-hmgB-COG2814
  Site: TGCGTAATTGGATTACGAT at -96 (score 6.3)
  hmgA (PFL_0967): Homogentisate 1,2-dioxygenase (EC 1.13.11.5)
  hmgC (PFL_0968): Fumarylacetoacetase (EC 3.7.1.2)
  hmgB (PFL_0969): Maleylacetoacetate isomerase (EC 5.2.1.2)
  COG2814 (PFL_0970): Predicted tyrosine transporter, COG2814 family
